N(7)-methylguanine-tRNA biosynthesis in Trichodesmium erythraeum (strain IMS101)

Class: tRNA modification

Member: tRNA (guanine-N(7)-)-methyltransferase, gene trmB (Tery_0871), UniProt Q117P8, EC 2.1.1.33
  guanosine(46) in tRNA + S-adenosyl-L-methionine = N(7)-methylguanosine(46) in tRNA + S-adenosyl-L-homocysteine [RHEA:42708]
  Function: Catalyzes the formation of N(7)-methylguanine at position 46 (m7G46) in tRNA.
  Evidence for the pathway: by sequence model
